Regulon: USA300HOU_0622 regulon
Species: Staphylococcus aureus subsp. aureus USA300_TCH1516
Database: Abasy Atlas

Targets (223):
- queA (USA300HOU_1639), S-adenosylmethionine:tRNA ribosyltransferase-isomerase
- Sauraur_010100014288, hypothetical protein
- USA300HOU_0622, staphylococcal accessory regulator A
- Sauraur_010100012584, lipase precursor
- USA300HOU_0022, beta-lactamase
- Sauraur_010100006926, CDP-glycerol glycerophosphotransferase
- Sauraur_010100004132, alpha-hemolysin
- Sauraur_010100006591, RpiR family transcriptional regulator
- USA300HOU_2326, ESS family glutamate:sodium (Na+) symporter
- Sauraur_010100010521, hypothetical protein
- USA300HOU_2124, hypothetical protein
- USA300HOU_2034, accessory gene regulator protein C
- USA300HOU_0096, hypothetical protein
- USA300HOU_2035, accessory gene regulator protein A
- Sauraur_010100006451, aldehyde dehydrogenase (NAD(+))
- Sauraur_010100005242, possible PnaS family phosphate:sodium (Na+) symporter
- Sauraur_010100006121, ESAT-6 family virulence protein
- USA300HOU_2033, accessory gene regulator protein D
- Sauraur_010100006516, possible holo-
- Sauraur_010100001519, micrococcal nuclease A
- USA300HOU_0122, immunoglobulin G binding protein A
- USA300HOU_1230, MIP family major intrinsic protein channel protein
- Sauraur_010100002280, hypothetical protein
- USA300HOU_0734, 6-pyruvoyltetrahydropterin synthase
- Sauraur_010100015367, carbamoyl-phosphate synthase (glutamine-hydrolyzing), small subunit
- USA300HOU_0226, hypothetical protein
- USA300HOU_1343, hypothetical protein
- lrgB (USA300HOU_0274), antiholin-like protein LrgB
- lrgA (USA300HOU_0273), murein hydrolase regulator LrgA
- USA300HOU_0181, aldehyde dehydrogenase (NAD(+))
- Sauraur_010100013453, formimidoylglutamase
- Sauraur_010100006586, possible PTS family sucrose porter component IIBC
- Sauraur_010100010536, glutamate dehydrogenase
- USA300HOU_0833, hypothetical protein
- USA300HOU_2131, hypothetical protein
- Sauraur_010100014468, NADH dehydrogenase (ubiquinone)
- Sauraur_010100010006, capsular polysaccharide synthesis enzyme Cap5J
- USA300HOU_1192, di-trans, poly-cis-decaprenylcistransferase
- Sauraur_010100002450, squalene synthase
- rocA (USA300HOU_2549), 1-pyrroline-5-carboxylate dehydrogenase
- Sauraur_010100004937, formate--tetrahydrofolate ligase
- Sauraur_010100001858, beta-hemolysin
- Sauraur_010100008140, FtsW/RodA/SpoVE family cell division protein
- Sauraur_010100007188, MIP family major intrinsic protein channel protein
- USA300HOU_1756, proline dehydrogenase
- USA300HOU_2638, immunodominant antigen B
- USA300HOU_1753, repressor of toxins Rot
- Sauraur_010100014603, hypothetical protein
- Sauraur_010100015122, fibronectin-binding protein A
- USA300HOU_2637, zinc metalloproteinase aureolysin
- USA300HOU_1209, GntR family transcriptional regulator
- fhs (USA300HOU_1721), formate--tetrahydrofolate ligase
- Sauraur_010100013823, hypothetical protein
- Sauraur_010100010231, C47 family staphopain B
- USA300HOU_0193, holo-[acyl-carrier-protein] synthase
- USA300HOU_2654, serine-threonine rich protein
- USA300HOU_2655, hypothetical protein
- USA300HOU_1268, thermonuclease
- USA300HOU_2147, transcriptional antiterminator
- Sauraur_010100011752, hypothetical protein
- Sauraur_010100006761, coagulase precursor
- USA300HOU_0996, glutamyl endopeptidase
- Sauraur_010100008675, possible 6-pyruvoyltetrahydropterin synthase
- Sauraur_010100004482, accessory gene regulator protein B
- USA300HOU_1910, C47 family staphopain protease
- sdhB1, succinate dehydrogenase iron-sulfur subunit
- splF (USA300HOU_1801), serine protease SplF
- Sauraur_010100008170, glycosyltransferase
- Sauraur_010100014670, possible bacteriophage infection protein
- USA300HOU_1212, short chain dehydrogenase
- Sauraur_010100001439, beta-lactamase
- Sauraur_010100001928, phosphomethylpyrimidine kinase
- Sauraur_010100007448, S-adenosylmethionine synthetase
- metK (USA300HOU_1777), S-adenosylmethionine synthetase
- USA300HOU_0340, triacylglycerol lipase
- USA300HOU_0108, phosphatidylinositol diacylglycerol-lyase
- stsP-stpH, S01 family glutamyl endopeptidase
- USA300HOU_0458, hypothetical protein
- Sauraur_010100001644, hypothetical protein
- Sauraur_010100010226, I57 family staphostatin B
- USA300HOU_2556, squalene synthase
- USA300HOU_2551, hypothetical protein
- prfA (USA300HOU_2106), peptide chain release factor 1
- USA300HOU_0995, C47 family staphopain B
- USA300HOU_0994, I57 family staphostatin B
- USA300HOU_2645, isochorismatase hydrolase
- Sauraur_010100001549, adenylosuccinate synthase
- USA300HOU_2490, fibronectin-binding protein B
- USA300HOU_2491, fibronectin-binding protein A
- USA300HOU_2492, GntP family gluconate:proton (H+) symporter
- USA300HOU_0671, glycerone kinase
- Sauraur_010100014797, intercellular adhesion protein D
- USA300HOU_0918, glycerophosphodiester phosphodiesterase
- USA300HOU_2643, bacteriophage infection protein
- USA300HOU_2059, RNA polymerase sigma factor SigB
- USA300HOU_0917, glutamate dehydrogenase
- USA300HOU_0916, ornithine--oxo-acid transaminase
- USA300HOU_1862, hypothetical protein
- Sauraur_010100004782, gamma hemolysin component C
- Sauraur_010100000164, hypothetical protein
- USA300HOU_0401, hypothetical protein
- Sauraur_010100004712, response regulator
- Sauraur_010100014690, immunodominant antigen B
- USA300HOU_2442, major facilitator superfamily chloramphenicol:cation symporter
- USA300HOU_nc0020
- Sauraur_010100014660, possible isochorismatase hydrolase
- Sauraur_010100012324, putative ferrichrome-binding lipoprotein precursor
- USA300HOU_2441, carboxylesterase
- USA300HOU_0115, major facilitator transporter
- Sauraur_010100013083, phosphoribosylformylglycinamidine cyclo-ligase
- hutG (USA300HOU_2314), formimidoylglutamase
- Sauraur_010100012419, murein hydrolase regulator LrgB
- USA300HOU_2354, acetyltransferase
- Sauraur_010100006081, M23 family lysostaphin
- USA300HOU_0572, hypothetical protein
- USA300HOU_2564, immunodominant antigen A
- USA300HOU_1318, M3 family oligoendopeptidase F
- USA300HOU_0172, capsular polysaccharide biosynthesis protein Cap5J
- USA300HOU_1316, oligopeptide ABC transporter membrane protein
- USA300HOU_2671, triacylglycerol lipase
- Sauraur_010100007543, hypothetical protein
- Sauraur_010100011772, oligopeptide transporter membrane permease domain
- mutL (USA300HOU_1228), DNA mismatch repair protein MutL
- Sauraur_010100005292, DNA-directed RNA polymerase sigma subunit FliA
- Sauraur_010100014802, N-glycosyltransferase PgaC
- Sauraur_010100014807, Ica operon transcriptional regulator R
- Sauraur_010100013243, hypothetical protein
- Sauraur_010100005996, hypothetical membrane protein
- Sauraur_010100002475, hypothetical protein
- Sauraur_010100007178, DNA mismatch repair protein MutL
- Sauraur_010100005611, hypothetical protein
- Sauraur_010100004467, accessory gene regulator protein A
- Sauraur_010100005616, C47 family staphopain protease
- Sauraur_010100007063, hypothetical protein
- USA300HOU_0289, peptidoglycan hydrolase
- Sauraur_010100004702, isocitrate dehydrogenase (NADP(+))
- USA300HOU_0207, transcriptional regulator
- USA300HOU_0206, PTS family sucrose porter component IIBC
- USA300HOU_1564, DNA primase
- Sauraur_010100004867, proline dehydrogenase
- agrB (USA300HOU_2032), accessory gene regulator protein B
- Sauraur_010100012704, repressor of toxins Rot
- USA300HOU_2667, intercellular adhesion protein D
- USA300HOU_2666, N-glycosyltransferase PgaC
- USA300HOU_2665, ica operon transcriptional regulator R
- USA300HOU_1309, methicillin resistance factor FemA
- Sauraur_010100006706, hypothetical protein
- USA300HOU_1787, hypothetical protein
- Sauraur_010100003937, glycerophosphodiester phosphodiesterase
- USA300HOU_0017, adenylosuccinate synthetase
- Sauraur_010100000169, immunoglobulin G binding protein A
- Sauraur_010100008905, transcriptional antiterminator
- USA300HOU_2669, intercellular adhesion protein C
- USA300HOU_2668, intercellular adhesion protein B
- rpmH (USA300HOU_2717), 50S ribosomal protein L34
- USA300HOU_1379, hypothetical protein
- USA300HOU_1099, alpha-hemolysin
- Sauraur_010100003547, di-trans, poly-cis-decaprenylcistransferase
- Sauraur_010100002410, immunodominant antigen A
- USA300HOU_2079, FtsW/RodA/SpoVE family cell division protein
- USA300HOU_0383, hypothetical protein
- Sauraur_010100013148, hypothetical protein
- Sauraur_010100004477, accessory gene regulator protein D
- Sauraur_010100002485, 1-pyrroline-5-carboxylate dehydrogenase
- Sauraur_010100004472, accessory gene regulator protein C
- USA300HOU_2248, hypothetical protein
- Sauraur_010100012414, murein hydrolase regulator LrgA
- Sauraur_010100003142, hypothetical protein
- USA300HOU_2405, gamma hemolysin component B
- USA300HOU_2404, gamma hemolysin component C
- Sauraur_010100001813, staphylokinase
- USA300HOU_2081, hypothetical protein
- Sauraur_010100000584, glyoxalase/bleomycin resistance protein/dioxygenase superfamily protein
- Sauraur_010100014782, intercellular adhesion protein C
- Sauraur_010100009736, hypothetical protein
- USA300HOU_1561, hypothetical protein
- USA300HOU_2587, hypothetical protein
- Sauraur_010100002620, hypothetical protein
- purM (USA300HOU_1016), phosphoribosylaminoimidazole synthetase
- Sauraur_010100015687, carboxylesterase
- splD (USA300HOU_1803), serine protease SplD
- Sauraur_010100015682, general substrate transporter involved in chloramphenicol resistance
- Sauraur_010100004212, succinate dehydrogenase iron-sulfur subunit
- USA300HOU_0559, glycosyltransferase
- Sauraur_010100014735, transcriptional regulator
- Sauraur_010100012152, possible acetyltransferase
- Sauraur_010100006036, acetyltransferase, GNAT family protein
- USA300HOU_0997, bifunctional N-acetylmuramoyl-L-alanine amidase/mannosyl-glycoprotein endo-beta-N-acetylglucosaminidase
- USA300HOU_0297, hypothetical protein
- USA300HOU_0265, CDP-glycerol glycerophosphotransferase
- USA300HOU_2702, hypothetical protein
- USA300HOU_0116, PnaS family phosphate:sodium (Na+) symporter
- USA300HOU_0123, staphylococcal accessory regulator H1
- Sauraur_010100011392, S-adenosylmethionine:tRNA ribosyltransferase-isomerase
- USA300HOU_1131, lactoylglutathione lyase
- USA300HOU_1680, alkaline phosphatase synthesis transcriptional regulatory protein
- USA300HOU_1681, isocitrate dehydrogenase
- Sauraur_010100010266, autolysin
- Sauraur_010100008250, hypothetical protein
- Sauraur_010100007925, LPXTG-motif cell wall anchor domain
- USA300HOU_1949, staphylokinase
- Sauraur_010100014857, hypothetical protein
- USA300HOU_2118, acetyltransferase
- Sauraur_010100014695, M04 family aureolysin
- USA300HOU_2114, hypothetical protein
- Sauraur_010100011707, peptide chain release factor RF1
- Sauraur_010100008125, triacylglycerol lipase
- Sauraur_010100001878, hypothetical protein
- arcR (USA300HOU_2631), transcriptional regulator
- Sauraur_010100010541, ornithine--oxo-acid transaminase
- Sauraur_010100005232, hypothetical protein
- Sauraur_010100009130, short chain dehydrogenase
- Sauraur_010100014862, hypothetical protein
- Sauraur_010100011812, methicillin resistance protein FemA
- Sauraur_010100007733, possible GntR family transcriptional regulator
- USA300HOU_1140, carbamoyl phosphate synthase small subunit
- Sauraur_010100007960, hypothetical membrane protein
- USA300HOU_2266, iron (Fe+3) ABC transporter binding protein
- Sauraur_010100015107, putative gluconate permease
- USA300HOU_1911, hypothetical protein
- USA300HOU_0457, NADH dehydrogenase subunit 5
- Sauraur_010100008980, hypothetical membrane protein
- Sauraur_010100014932, fibronectin-binding protein B
